MNXR118892: reaction in the MetaNetX namespace

Reaction: 2 S-adenosyl-L-homocysteine (MNXM1102167) + 2 H(+) (MNXM1) + salvigenin (MNXM81447) = 2 S-adenosyl-L-methionine (MNXM1363767) + scutellarein 7-methyl ether (MNXM82481)
Mass and charge balanced.
EC numbers: 2.1.1

The same reaction in each source database:
- MetaCyc RXN-14749: 2 S-adenosyl-L-methionine + scutellarein 7-methyl ether => salvigenin + 2 S-adenosyl-L-homocysteine + 2 H+
- ModelSEED rxn47040: 2 S-Adenosyl-L-methionine + 5,6-dihydroxy-2-(4-hydroxyphenyl)-7-methoxy-4H-1-benzopyran-4-one = 2 S-Adenosyl-homocysteine + 2 H+ + 4H-1-Bbenzopyran-4-one, 5-hydroxy-6,7-dimethoxy-2-(4-methoxyphenyl)-
